Pathway figure: Model predicting the downstream metabolic effects of VEGF, IFNG, and MPO in the brain, and the expected attendant urinary profile, in a TBM patient
Paper: Overview of Brain-to-Gut Axis Exposed to Chronic CNS Bacterial Infection(s) and a Predictive Urinary Metabolic Profile of a Brain Infected by Mycobacterium tuberculosis. Simon Isaiah, et al. Front Neurosci. 2020;14:296. PMC7186443, F1

Caption: Model predicting the downstream metabolic effects of VEGF, IFN-γ, and MPO in the brain, and the expected attendant urinary profile, in a TBM patient. The bold red arrows indicate the major upregulated metabolic pathways, namely tryptophan catabolism, induced by upregulated indoleamine dioxygenase due to IFN-γ, and increased metabolic burst (angiogenesis) via increased glycolysis. The red boxes enclose metabolic end-products within the Mtb-infected brain – protein glycosylation, α-ketoglutarate, quinolinic acid, kynurenic acid, 3-chlorotyrosine and glutathione sulfonamide – which are the predicted metabolic brain markers of TBM. The blue arrows indicate the transport of important metabolic components. The dashed black line, indicating oxidation of glucose to gluconolactone, represents a transient pathway that occurs when insulin is depleted, as indicated. 6-PG, 6-phosphogluconate; R5P, ribulose-5-phosphate; UDP-GlcNAc, UDP-N-acetylglucosamine; PEP, phosphoenolpyruvate; DHAP, dihydroxyacetone phosphate; DAG, diacylglycerol; TCA cycle, tricarboxylic acid (citric acid) cycle; α-KG, α-ketoglutarate; Glu, glutamate; Gln, glutamine; GSH, glutathione (reduced); P-5-P, pyroxidal-5-phosphate (vitamin B6).
